MNXR193604: 3alpha-(17beta)-hydroxysteroid dehydrogenase (NAD(+))

Reaction: NADH + H(+) + androst-4-ene-3,11,17-trione = 17beta-hydroxyandrost-4-ene-3,11-dione + NAD(+)
Mass and charge balanced.
Compounds:
- NADH (MNXM10; chebi:57945), C21H27N7O14P2, charge -2, SMILES NC(=O)C1=CN([C@@H]2O[C@H](COP(=O)([O-])OP(=O)([O-])OC[C@H]3O[C@@H](N4C=NC5=C4N=CN=C5N)[C@H](O)[C@@H]3O)[C@@H](O)[C@H]2O)C=CC1
- H(+) (MNXM1; mnx:PROTON), H, charge 1, SMILES [H+]
- androst-4-ene-3,11,17-trione (MNXM5604; chebi:2495), C19H24O3, charge 0, SMILES C[C@]12CCC(=O)C=C1CC[C@@H]1[C@@H]2C(=O)C[C@]2(C)C(=O)CC[C@@H]12
- 17beta-hydroxyandrost-4-ene-3,11-dione (MNXM13970; chebi:34133), C19H26O3, charge 0, SMILES C[C@]12CC(=O)[C@H]3[C@@H](CCC4=CC(=O)CC[C@@]43C)[C@@H]1CC[C@@H]2O
- NAD(+) (MNXM8; chebi:57540), C21H26N7O14P2, charge -1, SMILES NC(=O)C1=CC=C[N+]([C@@H]2O[C@H](COP(=O)([O-])OP(=O)([O-])OC[C@H]3O[C@@H](N4C=NC5=C4N=CN=C5N)[C@H](O)[C@@H]3O)[C@@H](O)[C@H]2O)=C1
EC numbers: 1.1.1.239 (3alpha-(17beta)-hydroxysteroid dehydrogenase (NAD(+)))

The same reaction in each source database:
- MetaCyc RXN-22015: 11-oxotestosterone + NAD+ <=> 11-oxoandrostenedione + NADH + H+
